Reaction: 1-22:6(4Z,7Z,10Z,13Z,16Z,19Z)-2-lysophosphatidylcholine + (9Z)-octadecenoyl-CoA = Phosphatidylcholine(22:6(4Z,7Z,10Z,13Z,16Z,19Z)/18:1(9Z)) + CoA
Not balanced or not checked.
Compounds:
- 1-22:6(4Z,7Z,10Z,13Z,16Z,19Z)-2-lysophosphatidylcholine (MNXM1091655; biggM:1agpc226)
- (9Z)-octadecenoyl-CoA (MNXM1364155; chebi:57387), C39H64N7O17P3S, charge -4, SMILES CCCCCCCC/C=C\CCCCCCCC(=O)SCCNC(=O)CCNC(=O)[C@H](O)C(C)(C)COP(=O)([O-])OP(=O)([O-])OC[C@H]1O[C@@H](N2C=NC3=C2N=CN=C3N)[C@H](O)[C@@H]1OP(=O)([O-])[O-]
- Phosphatidylcholine(22:6(4Z,7Z,10Z,13Z,16Z,19Z)/18:1(9Z)) (MNXM1093813; biggM:pc226n31819Z)
- CoA (MNXM727276; chebi:57287), C21H32N7O16P3S, charge -4, SMILES CC(C)(COP(=O)([O-])OP(=O)([O-])OC[C@H]1O[C@@H](N2C=NC3=C2N=CN=C3N)[C@H](O)[C@@H]1OP(=O)([O-])[O-])[C@@H](O)C(=O)NCCC(=O)NCCS

The same reaction in each source database:
- BiGG: Coenzyme A + Phosphatidylcholine(22:6(4Z,7Z,10Z,13Z,16Z,19Z)/18:1(9Z)) = Octadecenoyl-CoA (n-C18:1CoA) + 1-22:6(4Z,7Z,10Z,13Z,16Z,19Z)-2-lysophosphatidylcholine

Names: 2-lysophosphatidylcholine O-acyl transferase (22:6(4Z,7Z,10Z,13Z,16Z,19Z)/18:1(9Z))

Source identifiers: BiGG LPCAT_DHA_OLE_sn2_c
MetaNetX MNXR159239
